MNXR169515: N-terminal methionine N(alpha)-acetyltransferase NatB

Reaction: N-terminal L-methionyl-L-glutaminyl-[protein] (MNXM1090516) + acetyl-CoA (MNXM1104266) = N-terminal N(alpha)-acetyl-L-methionyl-L-glutaminyl-[protein] (MNXM1090517) + CoA (MNXM727276)
Not balanced or not checked.
Compounds:
- N-terminal L-methionyl-L-glutaminyl-[protein] (MNXM1090516; rheaG:12698)
- acetyl-CoA (MNXM1104266; chebi:57288), C23H34N7O17P3S, charge -4, SMILES CC(=O)SCCNC(=O)CCNC(=O)[C@H](O)C(C)(C)COP(=O)([O-])OP(=O)([O-])OC[C@H]1O[C@@H](N2C=NC3=C2N=CN=C3N)[C@H](O)[C@@H]1OP(=O)([O-])[O-]
- N-terminal N(alpha)-acetyl-L-methionyl-L-glutaminyl-[protein] (MNXM1090517; rheaG:12699)
- CoA (MNXM727276; chebi:57287), C21H32N7O16P3S, charge -4, SMILES CC(C)(COP(=O)([O-])OP(=O)([O-])OC[C@H]1O[C@@H](N2C=NC3=C2N=CN=C3N)[C@H](O)[C@@H]1OP(=O)([O-])[O-])[C@@H](O)C(=O)NCCC(=O)NCCS
EC numbers: 2.3.1.254 (N-terminal methionine N(alpha)-acetyltransferase NatB)

The same reaction in each source database:
- Rhea 50492: N-terminal L-methionyl-L-glutaminyl-[protein] + acetyl-CoA = N-terminal N(alpha)-acetyl-L-methionyl-L-glutaminyl-[protein] + CoA + H(+)
